MNXR157083: Pyoverdine P putida specific exchange

Reaction: Pyoverdine P putida specific (MNXM1094078) [side 1] = Pyoverdine P putida specific (MNXM1094078) [side 2]
Mass and charge balanced. Transport between compartments.
Compounds:
- Pyoverdine P putida specific (MNXM1094078; biggM:pyovd_kt)

The same reaction in each source database:
- BiGG EX_pyovd_kt_e (Pyoverdine P putida specific exchange): Pyoverdine  P putida specific [model boundary] = Pyoverdine  P putida specific [extracellular]
